Organism: Dinoroseobacter shibae (strain DSM 16493 / NCIMB 14021 / DFL 12)

Member: Acyl carrier protein, gene acpP (Dshi_2181), UniProt A8LQQ0
  Location: Cytoplasm
  Function: Carrier of the growing fatty acid chain in fatty acid biosynthesis.
  Evidence for the pathway: by sequence model
Member: Beta-ketoacyl-[acyl-carrier-protein] synthase III, gene fabH (Dshi_1720), UniProt A8LLT4, EC 2.3.1.180
  malonyl-[ACP] + acetyl-CoA + H(+) = 3-oxobutanoyl-[ACP] + CO2 + CoA [RHEA:12080]
  Location: Cytoplasm
  Function: Catalyzes the condensation reaction of fatty acid synthesis by the addition to an acyl acceptor of two carbons from malonyl-ACP. Catalyzes the first condensation reaction which initiates fatty acid synthesis and may therefore play a role in governing the total rate of fatty acid production. Possesses both acetoacetyl-ACP synthase and acetyl transacylase activities. Its substrate specificity determines the biosynthesis of branched-chain and/or straight-chain of fatty acids.
  Evidence for the pathway: by sequence model

Pathway: fatty acid biosynthesis (lipid metabolism) in Dinoroseobacter shibae (strain DSM 16493 / NCIMB 14021 / DFL 12).
